Organism: Plasmodium falciparum 3D7
Source: Malaria Parasite Metabolic Pathways (MPMP)

Proteins in the map:
- PF3D7_1457200: thioredoxin 1

Pathway name: Redox-based regulation of S-nitrosylation by Trx1

Category: Biochemistry > Post-translational - Single amino acid modification
